A compound

Properties
- Formula: C18H21NO3
- Exact mass: 299.1521
- Mol weight: 299.36

Reactions
- S-Adenosyl-L-methionine + (S)-Coclaurine <=> S-Adenosyl-L-homocysteine + this compound + H+ (R04692, EC 2.1.1.115, 2.1.1.140)
- this compound + Oxygen + Reduced acceptor <=> 3'-Hydroxy-N-methyl-(S)-coclaurine + H2O + Acceptor (R04693, EC 1.14.18.1)
- this compound + (R)-N-Methylcoclaurine + [Reduced NADPH---hemoprotein reductase] + Oxygen <=> Berbamunine + [Oxidized NADPH---hemoprotein reductase] + 2 H2O (R04694, EC 1.14.19.66)
- this compound + [Reduced NADPH---hemoprotein reductase] + Oxygen <=> 3'-Hydroxy-N-methyl-(S)-coclaurine + [Oxidized NADPH---hemoprotein reductase] + H2O (R05732, EC 1.14.14.102)
- this compound + (R)-N-Methylcoclaurine <=> Tubocurarine (R08458)
- 2 this compound <=> (+)-Tetrandrine (R08459)

Pathways
- Isoquinoline alkaloid biosynthesis (map00950)
- Biosynthesis of alkaloids derived from shikimate pathway (map01063)
- Metabolic pathways (map01100)
- Biosynthesis of secondary metabolites (map01110)

Modules
- Reticuline biosynthesis, dopamine + 4HPAA => (S)-reticuline (M00943)

Classification
- Phytochemical compounds > Alkaloids > Alkaloids derived from tyrosine > Isoquinoline alkaloids

This compound is (S)-N-Methylcoclaurine.
KEGG compound C05176
Also called: (S)-1,2,3,4-Tetrahydro-1-[(4-hydroxyphenyl)methyl]-6-methoxy-2-methyl-7-isoquinolinol

Cross-references
- CAS: 3423-07-2
- PubChem: 7587
- ChEBI: 17041
- KNApSAcK: C00025268
- J-GLOBAL: J351.144H
